Notch signaling (SMP0481448)

Organism: Homo sapiens
Category: Protein Pathway

Proteins:
Transcription factor HES-1 (HES1, Q14469); E3 ubiquitin-protein ligase Itchy homolog (ITCH, Q96J02); Gamma-secretase subunit APH-1B (APH1B, Q8WW43); Gamma-secretase subunit PEN-2 (PSENEN, Q9NZ42); Neurogenic locus notch homolog protein 1 (NOTCH1, P46531); CREB-binding protein (CREBBP, Q92793)

Genes in the diagram:
PTCRA, DVL1, NUMB, NCSTN, PSEN1, RBPJL, LFNG, MAML3, DLL3

Compounds and other labels in the diagram:
Antigen; Ligand; Protein

Summary:
The Notch signaling pathway involves a series of interactions and processes that regulate cell differentiation and development. The pathway is initiated when Fringe and delta-like canonical Notch ligand 3 interact with Notch receptor 1, leading to the activation of the receptor. Additionally, Pre-Notch, an immature form of the receptor, is processed and activated by Fringe, which ultimately leads to the formation of active Notch receptor 1. The Gamma-secretase complex, consisting of APH1B, PSEN1, PSENEN, and NCSTN, is crucial for the activation of Notch receptor 1, triggering downstream signaling. Once activated, Notch receptor 1 binds to Neurogenic locus notch homolog protein 1 (Notch1), which then activates Recombining binding protein suppressor of hairless-like protein (RBPJ-like), a key transcriptional regulator in the pathway. Furthermore, several inhibitors, such as Segment polarity protein dishevelled homolog DVL-1 (DVL1), Protein numb homolog, and E3 ubiquitin-protein ligase Itchy homolog, suppress Notch receptor 1 activity to fine-tune the signaling response. MAML (Mastermind-like protein) and Histone acetyltransferases (HATs) enhance the transcriptional activity of RBPJ-like, further activating genes that are essential for Notch signaling. In terms of transport, Notch1 is shuttled from the cytosol to the nucleus, where it exerts its transcriptional effects. Meanwhile, Pre-Notch is transported from the Endoplasmic Reticulum membrane to the Golgi apparatus for further maturation before becoming functional Notch receptor 1.

References:
PMID 10742114, PMID 16303743, PMID 15057824, PMID 16025100, PMID 15164053, PMID 1831692, PMID 25817016